STMN2 (Homo sapiens): relations recorded in PhosphoSitePlus

STMN2 has its phosphorylation controlled by MAPK8 [PMID 23893240, 24589734, 25869138]; PAK4 [PMID 23893240, 24117733, 25869138].